hgfb (ZFIN:ZDB-GENE-041014-3)
GO-CAM causal activity model. Organism: Danio rerio.

Annotated activities:
- hgfb acts causally upstream of or within cerebellum development [PMID 19732764]
- hgfb acts causally upstream of or within central nervous system neuron differentiation [PMID 19732764]
- hgfb acts causally upstream of or within neuron migration [PMID 19732764]
- hgfb acts causally upstream of or within cerebellar granule cell differentiation [PMID 19732764]
- hgfb acts causally upstream of or within cerebellum morphogenesis [PMID 19732764]